Type: protein
Organism: Homo sapiens

Curated causal relations that act on it:
1. SRC (Proto-oncogene tyrosine-protein kinase Src) down-regulates [this protein] by phosphorylation at Tyr737 (THRQGHIyMEMNFTN).
  Evidence (PMID 18938240; Homo sapiens): The phosphorylation of beta2-adaptin on tyrosine residue 737 (y737) negatively regulates its interaction with betaarrestin.

Regulated entity: AP2B1
Identifier: P63010
Protein name: AP-2 complex subunit beta